Pathway figure: Uropathogenic Escherichia coli (UPEC) invasion into bladder epithelial cells
Paper: The immune mechanisms of the urinary tract against infections. Yilin Hou, et al. Front Cell Infect Microbiol. 2025;15(NA). PMC12040696, F1
Candidate Homo sapiens genes, from OCR of the figure and alias matching: CAMP

Caption: Schematic illustration of Uropathogenic Escherichia coli (UPEC) invasion into bladder epithelial cells. Due to the relatively short length of the female urinary tract, UPEC typically enters the bladder through the urethra and attempts to invade bladder epithelial cells. The urine accumulated in the bladder serves to flush out most bacteria; however, a small fraction of UPEC that adheres to the surface of the bladder epithelial cells proceeds to invade further and may even cause ascending infections. UPEC enters the bladder epithelial cells via endocytosis. Simultaneously, the toll-like receptors (TLRs) on the cell surface transmits signals that activate the nuclear factor kappa-B (NF-κB) signaling pathway. This activation prompts the release of a substantial amount of cytokines and cyclic adenosine monophosphate (cAMP). The produced β-defensin is then secreted into the extracellular space to counteract the invasion of UPEC. Moreover, the released cAMP promotes the exocytosis of vesicles containing UPEC. The cytokines generated primarily combat the invasion of UPEC by recruiting immune cells. Meanwhile, a portion of UPEC within the vesicles can breach the vesicle membrane and enter the cytoplasm. The majority of these intracellular bacteria will be recognized by lysosomes and ultimately be excreted out of the cells. However, a minuscule number of them are capable of forming intracellular bacterial communities (IBCs) within the cells. Created with BioRender.com
